# Dscam3
Organism: Drosophila melanogaster

Receptors in cell-cell communication lists:
- Dscam3: listed by FlyPhoneDB, FlyPhoneDB2; other; high rank; annotation